# Yy1-Ppargc1a complex
Organism: Mus musculus
Source: CORUM 5.0

Subunits:
1. Ppargc1a
2. Yy1